EC 4.1.3.27: anthranilate synthase

Reaction catalysed:
- chorismate + L-glutamine = anthranilate + pyruvate + L-glutamate + H(+)
Comments:
- The enzyme, found in plants, fungi and bacteria is composed of two parts, a glutaminase subunit and a lyase subunit.
- The glutaminase produces ammonia that is channeled to the lyase subunit.
- In the absence of the glutaminase, the lyase can convert ammonia and chorismate into anthranilate.
- In some organisms, this enzyme is part of a multifunctional protein, together with one or more other components of the system for the biosynthesis of tryptophan (EC 2.4.2.18, EC 4.1.1.48, EC 4.2.1.20, and EC 5.3.1.24).
Class: Lyases (EC 4.-.-.-) > Carbon-carbon lyases (EC 4.1.-.-) > Oxo-acid-lyases (EC 4.1.3.-)
Rhea reactions: chorismate + L-glutamine = anthranilate + pyruvate + L-glutamate + H(+) (RHEA:21732)
Cofactors recorded on its proteins: Mg(2+) (66)
Pathways recorded on its proteins:
- Amino-acid biosynthesis; L-tryptophan biosynthesis; L-tryptophan from chorismate (160)
- Secondary metabolite biosynthesis; pyocyanine biosynthesis (2)
- Antibiotic biosynthesis; phenazine biosynthesis (2)
- Cofactor biosynthesis; tetrahydrofolate biosynthesis; 4-aminobenzoate from chorismate (1)

Swiss-Prot proteins (134 in 86 organisms):
- Acetivibrio thermocellus (Hungateiclostridium thermocellum) (Clostridium thermocellum): trpE (P14953), trpG (P14952)
- Acinetobacter baylyi (strain ATCC 33305 / BD413 / ADP1): trpG (P00902)
- Acinetobacter calcoaceticus: trpE (P23315)
- Aeropyrum pernix (strain ATCC 700893 / DSM 11879 / JCM 9820 / NBRC 100138 / K1): trpE (Q9Y8T0)
- Aquifex aeolicus (strain VF5): trpE (O66849)
- Arabidopsis thaliana (Mouse-ear cress): ASB1 (Q42565), ASB2 (Q9FJM5), ASA1 (P32068), ASA2 (P32069)
- Archaeoglobus fulgidus (strain ATCC 49558 / DSM 4304 / JCM 9628 / NBRC 100126 / VC-16): trpE (O28669), trpG (O28670)
- Arthrobacter globiformis: trpE (P96556)
- Aspergillus awamori (Black koji mold): trpC (P18483)
- Aspergillus nidulans (strain FGSC A4 / ATCC 38163 / CBS 112.46 / NRRL 194 / M139) (Emericella nidulans): trpC (P06531)
- Aspergillus niger: trpC (P05328)
- Azospirillum brasilense: trpE(G) (P50872), trpG (P26922)
- Bacillus caldotenax: trpE (P30526)
- Bacillus pumilus (Bacillus mesentericus): trpE (P18267)
- Bacillus subtilis (strain 168): pabA (P28819), trpE (P03963)
- Buchnera aphidicola subsp. Acyrthosiphon pisum (strain APS) (Acyrthosiphon pisum symbiotic bacterium): trpE (Q44695), trpG (Q44696)
- Buchnera aphidicola subsp. Baizongia pistaciae (strain Bp): trpE (Q89A29), trpG (Q89A30)
- Buchnera aphidicola subsp. Diuraphis noxia: trpE (Q44697)
- Buchnera aphidicola subsp. Pemphigus spyrothecae: trpE (Q9ZER9)
- Buchnera aphidicola subsp. Rhopalosiphum maidis: trpE (Q44689)
- Buchnera aphidicola subsp. Rhopalosiphum padi: trpE (Q44691)
- Buchnera aphidicola subsp. Schizaphis graminum (strain Sg): trpE (P42387), trpG (P42388)
- Buchnera aphidicola subsp. Schlechtendalia chinensis: trpE (Q44598)
- Buchnera aphidicola subsp. Tetraneura caerulescens: trpE (Q9ZES2)
- Cereibacter sphaeroides (strain ATCC 17023 / DSM 158 / JCM 6121 / CCUG 31486 / LMG 2827 / NBRC 12203 / NCIMB 8253 / ATH 2.4.1.) (Rhodobacter sphaeroides): trpE (P95646)
- Citrobacter freundii: trpE (P00896)
- Cochliobolus heterostrophus (Southern corn leaf blight fungus) (Bipolaris maydis): TRP1 (Q92411)
- Corynebacterium glutamicum (strain ATCC 13032 / DSM 20300 / JCM 1318 / BCRC 11384 / CCUG 27702 / LMG 3730 / NBRC 12168 / NCIMB 10025 / NRRL B-2784 / 534): trpE (P06557), trpG (P06558)
- Cryptococcus deneoformans (strain B-3501A) (Cryptococcus neoformans var. neoformans serotype D): TRP1 (P0CN87)
- Cryptococcus deneoformans (strain JEC21 / ATCC MYA-565) (Cryptococcus neoformans var. neoformans serotype D): TRP1 (P0CN86)
- Cryptococcus neoformans (strain H99 / ATCC 208821 / CBS 10515 / FGSC 9487) (Cryptococcus neoformans var. grubii serotype A): TRP1 (P27710)
- Cyanidium caldarium (Red alga): trpG (O19914)
- Cyanophora paradoxa: trpG (P48261)
- Escherichia coli (strain K12): trpE (P00895), trpGD (P00904)
- Geobacillus stearothermophilus (Bacillus stearothermophilus): trpE (Q9X6J4)
- Haemophilus influenzae (strain ATCC 51907 / DSM 11121 / KW20 / Rd): trpE (P43761), trpG (P71381), HI_1171 (P44339)
- Haloarcula marismortui (strain ATCC 43049 / DSM 3752 / JCM 8966 / VKM B-1809) (Halobacterium marismortui): trpE1 (Q5V448), trpE2 (Q5V213), trpE3 (Q5V631), trpG1 (Q5V214), trpG2 (Q5V632)
- Halobacterium salinarum (strain ATCC 700922 / JCM 11081 / NRC-1) (Halobacterium halobium): trpE1 (Q9HPG5), trpE2 (Q9HS66), trpG (Q9HPG6)
- Haloferax volcanii (strain ATCC 29605 / DSM 3757 / JCM 8879 / NBRC 14742 / NCIMB 2012 / VKM B-1768 / DS2) (Halobacterium volcanii): trpE (P33975), trpG (P33974)
- Helicobacter pylori (strain ATCC 700392 / 26695) (Campylobacter pylori): trpE (O25869), trpG (O25868)
- Helicobacter pylori (strain J99 / ATCC 700824) (Campylobacter pylori J99): trpE (Q9ZJU5), trpG (Q9ZJU6)
- Lactococcus lactis subsp. lactis (strain IL1403) (Streptococcus lactis): trpE (Q02001), trpG (Q02003)
- Leptospira biflexa: trpE (P20463), trpG (P20441)
- Methanocaldococcus jannaschii (strain ATCC 43067 / DSM 2661 / JAL-1 / JCM 10045 / NBRC 100440) (Methanococcus jannaschii): trpE (Q58475), trpG (Q57690)
- Methanothermobacter marburgensis (strain ATCC BAA-927 / DSM 2133 / JCM 14651 / NBRC 100331 / OCM 82 / Marburg) (Methanobacterium thermoautotrophicum): trpE (P26940), trpG (P26923)
- Methanothermobacter thermautotrophicus (strain ATCC 29096 / DSM 1053 / JCM 10044 / NBRC 100330 / Delta H) (Methanobacterium thermoautotrophicum): trpE (O27692), trpG (O27693)
- Mycobacterium bovis (strain ATCC BAA-935 / AF2122/97): trpE (P67002)
- Mycobacterium leprae (strain TN): trpE (Q9X7C5)
- Mycobacterium tuberculosis (strain ATCC 25618 / H37Rv): trpE (P9WFX3), trpG (P9WN35)
- Mycobacterium tuberculosis (strain CDC 1551 / Oshkosh): trpE (P9WFX2), trpG (P9WN34)
- Mycolicibacterium smegmatis (strain ATCC 700084 / mc(2)155) (Mycobacterium smegmatis): trpE (A0QX93)
- Neisseria gonorrhoeae: trpE (Q9WW00)
- Neisseria gonorrhoeae (strain ATCC 700825 / FA 1090): trpE (Q5F8B4)
- Neisseria meningitidis serogroup A / serotype 4A (strain DSM 15465 / Z2491): trpE (Q9XAZ0)
- Neisseria meningitidis serogroup B (strain ATCC BAA-335 / MC58): trpE (P56995)
- Neisseria meningitidis serogroup C / serotype 2a (strain ATCC 700532 / DSM 15464 / FAM18): trpE (Q9S358)
- Neurospora crassa (strain ATCC 24698 / 74-OR23-1A / CBS 708.71 / DSM 1257 / FGSC 987): trp-1 (P00908)
- Oryza sativa subsp. indica (Rice): ASA1 (A2XNK3)
- Oryza sativa subsp. japonica (Rice): ASA1 (Q94GF1), ASA2 (Q9XJ29), ASB1 (Q7XUS2), ASB2 (Q764B9)
- Penicillium chrysogenum (Penicillium notatum): trpC (P24773)
- Phanerodontia chrysosporium (White-rot fungus) (Sporotrichum pruinosum): TRPC (P25170)
- Phycomyces blakesleeanus: trp1 (P20409)
- Pichia angusta (Yeast) (Hansenula polymorpha): P09575
- Porphyra purpurea (Red seaweed) (Ulva purpurea): trpG (P51362)
- Pseudomonas aeruginosa (strain ATCC 15692 / DSM 22644 / CIP 104116 / JCM 14847 / LMG 12228 / 1C / PRS 101 / PAO1): phnA (P09785), phnB (P09786), trpE (P20580), trpG (P20576)
- Pseudomonas chlororaphis (Pseudomonas aureofaciens): phzB (Q51519)
- Pseudomonas fluorescens: phzE (Q51791)
- Pseudomonas putida (Arthrobacter siderocapsulatus): trpE (P20579), trpG (P00901)
- Pseudomonas savastanoi (Pseudomonas syringae pv. savastanoi): trpE (P21689)
- Pyropia yezoensis (Susabi-nori) (Porphyra yezoensis): trpG (Q1XDC5)
- Rhizobium meliloti (strain 1021) (Ensifer meliloti) (Sinorhizobium meliloti): trpE(G) (P15395)
- Saccharolobus solfataricus (strain ATCC 35092 / DSM 1617 / JCM 11322 / P2) (Sulfolobus solfataricus): trpE (Q06128), trpG (Q06129)
- Saccharomyces cerevisiae (strain ATCC 204508 / S288c) (Baker's yeast): TRP2 (P00899), TRP3 (P00937)
- Salmonella typhimurium (strain LT2 / SGSC1412 / ATCC 700720): trpE (P00898), trpGD (P00905)
- Schizosaccharomyces pombe (strain 972 / ATCC 24843) (Fission yeast): trp3 (O94582), trp1 (Q92370)
- Serratia marcescens: trpE (P00897), trpG (P00900)
- Shigella dysenteriae: trpG-TRPD (P00906)
- Spirochaeta aurantia: trpE (P21690)
- Streptomyces coelicolor (strain ATCC BAA-471 / A3(2) / M145): trpE (Q9Z4W7)
- Synechocystis sp. (strain ATCC 27184 / PCC 6803 / Kazusa): trpE2 (P74130), trpE (P20170)
- Thermococcus kodakarensis (strain ATCC BAA-918 / JCM 12380 / KOD1) (Pyrococcus kodakaraensis (strain KOD1)): trpE (Q9YGB3), trpG (Q9YGB2)
- Thermotoga maritima (strain ATCC 43589 / DSM 3109 / JCM 10099 / NBRC 100826 / MSB8): trpE (Q08653), trpGD (Q08654)
- Thermus thermophilus (strain ATCC 27634 / DSM 579 / HB8): trpE (P05378), trpG (P05379)
- Vibrio cholerae serotype O1 (strain ATCC 39315 / El Tor Inaba N16961): trpE (Q9KST2), trpG (Q9KST3)
- Vibrio parahaemolyticus serotype O3:K6 (strain RIMD 2210633): trpE (P22099), trpG (P22101)
- Yersinia pestis: trpG (Q8ZEG6)
